REEP1: pathway-derived functional interactions
Reactome functional interaction network. Organism: Homo sapiens.

- REEP1 acts on [activation] OR11A1, OR11H4, OR1F1, OR2A7, OR2B3, OR2C1, OR2L13, OR2M7, OR4E2, OR51M1, OR52E5, OR52I2, OR52R1, OR56A1, OR5AR1, OR5B21, OR5D18, OR5J2, OR5T1, OR6A2, OR6B1, OR6K6, OR7A10, OR7A5, OR7C2, OR7D4, OR8A1, OR8B12, OR8J1, OR8K1, OR9Q2, RTP1, RTP2.